Organism: Mus musculus

Receptors in cell-cell communication lists:
1. Ar (Androgen receptor): listed by MEBOCOST; metabolite nuclear receptor; PMID 21303972, 24861263, 12647261
2. Nr1h4 (Bile acid receptor): listed by MEBOCOST; metabolite nuclear receptor

Ligand: Androsterone